*Pyrimidine Metabolism in Trypanosoma cruzi Dm28c
Subsystem of iIS312_Amastigote, a genome-scale metabolic model of Trypanosoma cruzi Dm28c. It holds 15 reactions and 10 genes.

reaction | equation | compartment | EC | gene rule | PMID
DUTPDPm: DUTP diphosphatase | DUTP + H2O => DUMP + H+ + Diphosphate | mitochondria | 3.6.1.-, 3.6.1.23, 3.6.1.9 | TCDM_01832 | -
DUTPDPn: DUTP diphosphatase, nuclear | DUTP + H2O => DUMP + H+ + Diphosphate | nucleus | 3.6.1.-, 3.6.1.23, 3.6.1.9 | TCDM_01832 | -
DURIK1m: Deoxyuridine kinase (ATP:Deoxyuridine), mitochondrial | ATP C10H12N5O13P3 + Deoxyuridine => ADP C10H12N5O10P2 + DUMP + H+ | mitochondria | 2.7.1.145, 2.7.1.21 | TCDM_09578 | - Closed in the default model.
TMDK1m: Thymidine kinase (ATP:thymidine) | ATP C10H12N5O13P3 + Thymidine => ADP C10H12N5O10P2 + DTMP + H+ | mitochondria | 2.7.1.145, 2.7.1.21 | TCDM_09578 | - Closed in the default model.
UPPRT: Uracil phosphoribosyltransferase | 5-Phospho-alpha-D-ribose 1-diphosphate + Uracil <=> Diphosphate + UMP | cytosol | 2.4.2.9 | TCDM_07304 | -
CTPS1n: CTP synthase (NH3) | ATP + Ammonium + UTP => ADP + CTP + 2 H+ + Phosphate | nucleus | - | TCDM_01016 | -
CTPS2n: CTP synthase (glutamine) | ATP + L-Glutamine + H2O + UTP => ADP + CTP + L-Glutamate + 2 H+ + Phosphate | nucleus | - | TCDM_01016 | -
YUMPS: YUMP synthetase | Alpha-D-Ribose 5-phosphate + Uracil => H2O + Pseudouridine 5 phosphate | cytosol | - | TCDM_03187 or TCDM_05356 or TCDM_07113 or TCDM_07812 | -
CYTK1: Cytidylate kinase (CMP) | ATP C10H12N5O13P3 + CMP <=> ADP C10H12N5O10P2 + CDP | cytosol | 2.7.4.25, 2.7.4.14 | - | -
CYTK1n: Cytidylate kinase (CMP),nuclear | ATP + CMP <=> ADP + CDP | nucleus | 2.7.4.25, 2.7.4.14 | - | -
CYTK2: Cytidylate kinase (dCMP) | ATP C10H12N5O13P3 + DCMP <=> ADP C10H12N5O10P2 + DCDP | cytosol | 2.7.4.13, 2.7.4.14, 2.7.4.25 | - | -
DCMPDA: DCMP deaminase | DCMP + H2O + H+ <=> DUMP + Ammonium | cytosol | 3.5.4.12 | - | -
TMDS: Thymidylate synthase | DUMP + 5,10-Methylenetetrahydrofolate => 7,8-Dihydrofolate + DTMP | cytosol | 2.1.1.45 | TCDM_01885 | - Closed in the default model.
DHFR: Dihydrofolate reductase | 7,8-Dihydrofolate + H+ + NADPH => NADP+ + 5,6,7,8-Tetrahydrofolate | cytosol | 1.5.1.3 | TCDM_01885 | - Closed in the default model.
DTMPK: DTMP kinase | ATP C10H12N5O13P3 + DTMP <=> ADP C10H12N5O10P2 + DTDP | cytosol | 2.7.4.13, 2.7.4.12, 2.7.4.9 | TCDM_07688 | -

Genes: TCDM_01832, TCDM_01885, TCDM_09578, TCDM_07688, TCDM_07304, TCDM_01016, TCDM_03187, TCDM_05356, TCDM_07113, TCDM_07812